Compound: Ophiopogonin C
KEGG compound C17043

Properties:
- Formula: C46H72O17
- Exact mass: 896.4770
- Mol weight: 897.05

Cross-references:
- PubChem: 96023521
